shikimate kinase (shikimate kinase 1, SK1, UniProt Q9SJ05)

Organism: Arabidopsis thaliana
Cofactors: Manganese
EC: 2.7.1.71

Reactions catalysed:
Shikimic acid + Adenosine triphosphate => shikimate 3-phosphate + Adenosine diphosphate + Hydrogen Ion

Function:
Shikimate kinase is an enzyme in the chloroplast that catalyzes the ATP-dependent phosphorylation of shikimate to form shikimate 3-phosphate. This reaction is the fifth step of the shikimate pathway (Wikipedia). Arabidopsis thaliana has two shikimate kinase isoforms (SK1, SK2) which both require a divalent cation (e.g. manganese) as a cofactor.